Reaction: Diphosphate + 3'-Dephospho-CoA <-> ATP + 4'-Phosphopantetheine (SABIO-RK)

Escherichia coli: pantetheine-phosphate adenylyltransferase (EC 2.7.7.3), coaD (P0A6I6). Source: Purification and characterization of phosphopantetheine adenylyltransferase from Escherichia coli (PMID 10480925).
  Diphosphate + 3'-Dephospho-CoA => ATP + 4'-Phosphopantetheine; rate law Sequential Bi Bi; recombinant; pH 8, 25 °C; concentration(Diphosphate) 0.0002 to 0.002 M, Vmax 0.0001917 ± 8.334e-06 katal g^-1, kcat 3.3 ± 0.1 s^-1, Km(3'-Dephospho-CoA) 7e-06 ± 1.4e-06 M, concentration(unknown compound) 4e-08 M, concentration(3'-Dephospho-CoA) 2.5e-06 to 0.0001 M